Enhanced tryptophan-turnover in AML blasts
The Induction of a Permissive Environment to Promote T Cell Immune Evasion in Acute Myeloid Leukemia: The Metabolic Perspective. Dimitrios Mougiakakos. Front Oncol. 2019;9:1166. PMC6851227, F2

Enhanced tryptophan-turnover in AML blasts. Increased expression of indoleamine-2,3 dioxygenase 1 (IDO1) in AML blasts leads to tryptophan (Trp) depletion. It is catabolized to kynurenine (Kyn), resulting in extracellular kyn accumulation. A proportion of kyn is intracellularly converted to kynurenic acid (Kyna) by kyn aminotransferase (Kat) or to 3-hydroxy kyn (3-HK) by kyn 3-monooxygenase (Kmo). Subsequently, 3-HK is further processed into 3-hydroxanthranilic acid (3-HAA) by KYNase, which is further converted into quinolinic acid (QA) and picolinic acid (PA). The microenvironmental shortage of Trp and simultaneous abundance of Kyn promote activation of the aryl-hydrocarbon receptor (AhR) and the non-derepressing 2 protein kinase (GCN2) and suppress the mammalian target of the rapamycin (mTOR) pathway, thus skewing immune responses away from immunoreactivity (by impeding conventional T cells) toward immunotolerance (by reinforcing regulatory T cells/TRegs).

Automatic matches of the figure's words to Homo sapiens gene names (unchecked): AHR, MTOR, IDO1, KMO
